Reaction: GMP (MNXM1101285) + diphosphate (MNXM11) + AMP (MNXM728294) + L-glutamate (MNXM741173) = XMP (MNXM1104385) + L-glutamine (MNXM37) + ATP (MNXM3)
Not balanced or not checked.

The same reaction in each source database:
- ModelSEED: ATP + L-Glutamine + XMP = PPi + AMP + L-Glutamate + GMP

Names: GMP-SYN-GLUT-RXN; reac_394

Source identifiers: ModelSEED rxn30688
MetaNetX MNXR179347
